Organism: Homo sapiens
Cofactors: Pyridoxal 5'-phosphate
EC: 4.1.2.27

## Reactions catalysed
Sphinganine 1-phosphate => O-Phosphoethanolamine + Palmitaldehyde
Sphingosine 1-phosphate => O-Phosphoethanolamine + Palmitaldehyde

## Function
Cleaves phosphorylated sphingoid bases (PSBs), such as sphingosine-1-phosphate, into fatty aldehydes and phosphoethanolamine. Elevates stress-induced ceramide production and apoptosis.

Enzyme or complex: Sphingosine-1-phosphate lyase 1 (SGPL1, UniProt O95470)